UDP-4-deoxy-4-formamido-beta-L-arabinose biosynthesis in Pseudomonas savastanoi pv. phaseolicola (strain 1448A / Race 6) (Pseudomonas syringae pv. phaseolicola (strain 1448A / Race 6))

Class: Nucleotide-sugar biosynthesis

Sub-pathway: UDP-4-deoxy-4-formamido-beta-L-arabinose from UDP-alpha-D-glucuronate
Step 1 of 3: Bifunctional polymyxin resistance protein ArnA, gene arnA (PSPPH_2804), UniProt Q48HZ1, EC 2.1.2.13, 1.1.1.305
  UDP-alpha-D-glucuronate + NAD(+) = UDP-beta-L-threo-pentopyranos-4-ulose + CO2 + NADH [RHEA:24702]
  UDP-4-amino-4-deoxy-beta-L-arabinose + (6R)-10-formyltetrahydrofolate = UDP-4-deoxy-4-formamido-beta-L-arabinose + (6S)-5,6,7,8-tetrahydrofolate + H(+) [RHEA:24706]
  Function: Bifunctional enzyme that catalyzes the oxidative decarboxylation of UDP-glucuronic acid (UDP-GlcUA) to UDP-4-keto-arabinose (UDP-Ara4O) and the addition of a formyl group to UDP-4-amino-4-deoxy-L-arabinose (UDP-L-Ara4N) to form UDP-L-4-formamido-arabinose (UDP-L-Ara4FN). The modified arabinose is attached to lipid A and is required for resistance to polymyxin and cationic antimicrobial peptides.
  Evidence for the pathway: by sequence model
Step 3 of 3: Bifunctional polymyxin resistance protein ArnA, gene arnA (PSPPH_2804), UniProt Q48HZ1, EC 2.1.2.13, 1.1.1.305
  UDP-alpha-D-glucuronate + NAD(+) = UDP-beta-L-threo-pentopyranos-4-ulose + CO2 + NADH [RHEA:24702]
  UDP-4-amino-4-deoxy-beta-L-arabinose + (6R)-10-formyltetrahydrofolate = UDP-4-deoxy-4-formamido-beta-L-arabinose + (6S)-5,6,7,8-tetrahydrofolate + H(+) [RHEA:24706]
  Evidence for the pathway: by sequence model
